Type: protein
Organism: Severe acute respiratory syndrome-related coronavirus

Targets:
1. [this protein] ([this protein], Severe acute respiratory syndrome-related coronavirus) up-regulates the activity of AP1 (complex) (indirect). PMID 21561061
2. [this protein] ([this protein], Severe acute respiratory syndrome-related coronavirus) up-regulates the activity of Apoptosis (phenotype) (indirect). PMID 16965829
3. [this protein] ([this protein], Severe acute respiratory syndrome-related coronavirus) up-regulates the activity of ERK1/2 (protein family) (indirect). PMID 21561061
4. [this protein] ([this protein], Severe acute respiratory syndrome-related coronavirus) up-regulates the activity of JNK (protein family) (indirect). PMID 21561061
5. [this protein] ([this protein], Severe acute respiratory syndrome-related coronavirus) up-regulates the activity of MAP2K4 (indirect). PMID 21561061
6. [this protein] ([this protein], Severe acute respiratory syndrome-related coronavirus) down-regulates the activity of IRF3 (indirect). PMID 17108024
7. [this protein] ([this protein], Severe acute respiratory syndrome-related coronavirus) represses the expression of Interferon-type-I (protein family) by transcriptional regulation (indirect). PMID 17108024

Regulator: 3b
Identifier: P59633
Protein name: ORF3b protein